Classical and non-classical pathways of androgen biosynthesis
Beyond T and DHT - Novel Steroid Derivatives Capable of Wild Type Androgen Receptor Activation. Elahe A Mostaghel. Int J Biol Sci. 2014;10(6):602-613. PMC4062953, F2

Classical and non-classical pathways of androgen biosynthesis. Cholesterol is converted to C21 precursors (pregnenolone and progesterone) by the action of StAR and CYP11A. In the classical pathway (light gray arrows) C21 steroids are converted to the C19 adrenal androgens DHEA and androstenedione (AED) by the sequential hydroxylase and lyase activity of CYP17A1. The lyase activity of CYP17A1 (which requires the cytochrome b5 cofactor) favors production of DHEA rather than 17-OH pregnenolone (dotted arrows indicate low activity). DHEA (from intrinsic or circulating sources depending on the tissue) is subsequently acted on by HSD3B to form AED and HSD17B3 (or AKR1C3) to form testosterone which is converted to 5α-DHT via SRD5A. In tissues with expression of CYP19A1, estrone and estradiol can be generated from AED and T, respectively. In the backdoor pathway (hatched arrows) the progesterone intermediates are acted on first by the activity of SRD5A and the reductive activity of AKR1C2 prior to the lyase activity of CYP17A1. Androsterone is then acted on by HSD17B3 (or AKR1C3) and must undergo an oxidative step mediated by RL-HSD (or others) to generate 5α-DHT. In a third pathway, termed the 5α-Androstanedione pathway (dark gray arrows) DHEA and AED are produced as in the classical pathway. However, instead of conversion of AED to T followed by the activity of SRD5A to produce 5α-DHT, the enzymatic sequence is reversed such that AED is converted first by SRD5A to 5α-Androstanedione and then by HSD17B3 (or AKR1C3) to 5α-DHT. Modified from Best Practice & Research Clinical Endocrinology & Metabolism, Volume 22, Issue 2, Elahe A. Mostaghel and Peter S. Nelson. Intracrine androgen metabolism in prostate cancer progression: mechanisms of castration resistance and therapeutic implications. Pages No. 243-258, Copyright (2008), with permission from Elsevier.

Possible Homo sapiens genes, matched automatically to the figure's text: CYP11A1, STS, SULT2B1, CYP17A1, HSD17B3, AKR1C3, HSD17B2, CYP19A1, SRD5A1, AKR1C2, HSD17B6, HSD17B10, AKR1C1, RDH5, DIO1, UGT2B7, CYP7B1, UGT2B15, UGT2B17
